MNXR154819: ATP synthase (four protons for one ATP)

Reaction: 12 PMF [side 1] + 5 H(+) [side 2] + 5 ADP [side 2] + 5 phosphate [side 2] = 12 PMF [side 2] + 5 ATP [side 2] + 5 H2O [side 2]
Mass and charge balanced. Transport between compartments.
Compounds:
- PMF (MNXM01; mnx:PMF), H, charge 1, SMILES [H+]
- H(+) (MNXM1; mnx:PROTON), H, charge 1, SMILES [H+]
- ADP (MNXM40333; chebi:456216), C10H12N5O10P2, charge -3, SMILES NC1=NC=NC2=C1N=CN2[C@@H]1O[C@H](COP(=O)([O-])OP(=O)([O-])[O-])[C@@H](O)[C@H]1O
- phosphate (MNXM9; chebi:43474), HO4P, charge -2, SMILES [H]OP(=O)([O-])[O-]
- ATP (MNXM3; chebi:30616), C10H12N5O13P3, charge -4, SMILES NC1=NC=NC2=C1N=CN2[C@@H]1O[C@H](COP(=O)([O-])OP(=O)([O-])OP(=O)([O-])[O-])[C@@H](O)[C@H]1O
- H2O (WATER; mnx:WATER), H2O, charge 0, SMILES [H]O[H]

The same reaction in each source database:
- BiGG ATPS4r_1 (ATP synthase (four protons for one ATP)): ATP C10H12N5O13P3 [cytosol] + 1.4 H+ [cytosol] + H2O H2O [cytosol] = ADP C10H12N5O10P2 [cytosol] + Phosphate [cytosol] + 2.4 H+ [extracellular]
